kainate biosynthesis

Organisms with evidence: Digenea simplex
Source: MetaCyc
The source copy stores no step order; order and directions below are inferred from shared metabolites.

Reaction steps:
1. prenyl diphosphate + L-glutamate => prekainate + diphosphate (EC 2.5.1.-; RXN-20850)
   enzyme: L-glutamate N-prenyltransferase, gene not recorded (protein L-glutamate prenylase); cofactors: Mg2+
   enzyme: L-glutamate N-prenyltransferase [Digenea simplex], encoded by kabA
2. prekainate + 2-oxoglutarate + oxygen => kainate + succinate + CO2 + H2O (EC 1.14.11.-; RXN-20851)
   enzyme: kainate synthase, gene not recorded (protein prekainate cyclase); cofactors: L-ascorbate, Fe2+; inhibited by EDTA
   enzyme: kainate synthase [Digenea simplex], encoded by kabC
3. prekainate + 2-oxoglutarate + oxygen + H+ => kainate lactone + succinate + H2O + CO2 (EC 1.14.11.-; RXN-20852)
   enzyme: kainate lactone synthase, gene not recorded (protein prekainate cyclase); cofactors: L-ascorbate, Fe2+; inhibited by EDTA
   enzyme: kainate lactone synthase [Digenea simplex], encoded by kabC
   follows step 1

Genes (2): kabA, kabC

Identifier: PWY-8080
Pathway class: Pyrrolidine, Piperidine and Pyridine Alkaloid Biosynthesis
Expected taxonomic range: Rhodophyta
